A KEGG ortholog group

[Pathways]
Protein digestion and absorption (map04974)

[Functional classification]
KEGG Orthology (KO) > Brite Hierarchies > Protein families: metabolism > Peptidases and inhibitors
Enzymes > 3. Hydrolases > 3.4  Acting on peptide bonds (peptidases) > 3.4.23  Aspartic endopeptidases > 3.4.23.1  this ortholog
Peptidases and inhibitors > Aspartic peptidases > Family A1: pepsin family

This ortholog is pepsin A.
KEGG ortholog K06002
Symbol: PGA
EC: 3.4.23.1

[Genes in model organisms]
Homo sapiens (human): 124906959, 128966586, PGA5, PGA3, PGA4
Mus musculus (house mouse): Pepf
Rattus norvegicus (rat): Pepf

[References]
Chen X et al. An aspartic proteinase expressed in the yolk sac and neonatal stomach of the mouse. Biol Reprod 65:1092-101 (2001) doi:10.1095/biolreprod65.4.1092
Tang J and Wong RN. Evolution in the structure and function of aspartic proteases. J Cell Biochem 33:53-63 (1987) PMID:3546346
Foltmann B. Activation of human pepsinogens. FEBS Lett 241:69-72 (1988) PMID:3197840
